Reaction: 3 H(+) + 2 ADP + 2 L-glutamate + Cob(II)yrinate diamide + 2 phosphate = 2 L-glutamine + 2 ATP + cob(II)yrinate + 2 H2O
Mass and charge balanced.
Compounds:
- H(+) (MNXM1; mnx:PROTON), H, charge 1, SMILES [H+]
- ADP (MNXM40333; chebi:456216), C10H12N5O10P2, charge -3, SMILES NC1=NC=NC2=C1N=CN2[C@@H]1O[C@H](COP(=O)([O-])OP(=O)([O-])[O-])[C@@H](O)[C@H]1O
- L-glutamate (MNXM741173; chebi:29985), C5H8NO4, charge -1, SMILES [NH3+][C@@H](CCC(=O)[O-])C(=O)[O-]
- Cob(II)yrinate diamide (MNXM741311; seedM:cpd03914), C45H55CoN6O12, charge -5, SMILES CC1=C2N3C(=C(CCC(=O)[O-])[C@]2(C)CC(N)=O)C=C2[N+]4=C(C(C)=C5N6[C@H]([C@H](CC(=O)[O-])[C@@]5(C)CCC(=O)[O-])[C@]5(C)[N+](=C1[C@@H](CCC(=O)[O-])[C@]5(C)CC(N)=O)[Co-2]364)[C@@H](CCC(=O)[O-])C2(C)C
- phosphate (MNXM9; chebi:43474), HO4P, charge -2, SMILES [H]OP(=O)([O-])[O-]
- L-glutamine (MNXM37; chebi:58359), C5H10N2O3, charge 0, SMILES NC(=O)CC[C@H]([NH3+])C(=O)[O-]
- ATP (MNXM3; chebi:30616), C10H12N5O13P3, charge -4, SMILES NC1=NC=NC2=C1N=CN2[C@@H]1O[C@H](COP(=O)([O-])OP(=O)([O-])OP(=O)([O-])[O-])[C@@H](O)[C@H]1O
- cob(II)yrinate (MNXM741356; chebi:58894), C45H52CoN4O14, charge -6, SMILES C/C1=C2/N([Co+])[C@H]([C@H](CC(=O)[O-])[C@@]2(C)CCC(=O)[O-])[C@]2(C)N=C(/C(C)=C3\N=C(/C=C4\N=C1[C@@H](CCC(=O)[O-])C4(C)C)[C@@H](CCC(=O)[O-])[C@]3(C)CC(=O)[O-])[C@@H](CCC(=O)[O-])[C@]2(C)CC(=O)[O-]
- H2O (WATER; mnx:WATER), H2O, charge 0, SMILES [H]O[H]

The same reaction in each source database:
- KEGG: Cobyrinate + 2 L-Glutamine + 2 ATP + 2 H2O <=> Cob(II)yrinate a,c diamide + 2 L-Glutamate + 2 ADP + 2 Orthophosphate
- MetaCyc: cobyrinate + 2 L-glutamine + 2 ATP + 2 H2O => cob(II)yrinate a,c-diamide + 2 L-glutamate + 2 ADP + 2 phosphate + 2 H+
- Rhea: cob(II)yrinate + 2 L-glutamine + 2 ATP + 2 H2O = cob(II)yrinate a,c diamide + 2 L-glutamate + 2 ADP + 2 phosphate + 2 H(+)
- ModelSEED: 2 H2O + 2 ATP + 2 L-Glutamine + Cobyrinate = 2 ADP + 2 Phosphate + 2 L-Glutamate + 2 H+ + Cob(II)yrinate diamide

Names: cobyrinate:L-glutamine amido-ligase (ADP-forming); CbiA (gene name); Cobyrinic acid A,C-diamide synthase; R05815; cobyrinate a,c-diamide synthase; cobyrinic acid a,c-diamide synthetase; cobyrinate a,c-diamide synthase (glutamine-hydrolyzing)
EC numbers: 6.3.5.11 (cobyrinate a,c-diamide synthase (glutamine-hydrolyzing))
Source identifiers: KEGG R05815, MetaCyc RXN-8769, Rhea 26289, ModelSEED rxn06979
MetaNetX MNXR109854
